Epinastine H1-Antihistamine Immune Response Action Pathway (SMP0175131)

Organism: Homo sapiens
Category: Metabolite Pathway / Drug Action

Summary
Epinastine is an H1 receptor antagonist used to prevent itching in allergic conjunctivitis. H1-antihistamines interfere with the agonist action of histamine at the H1 receptor and are administered to attenuate inflammatory process in order to treat conditions such as allergic rhinitis, allergic conjunctivitis, and urticaria. H1-antihistamines act on H1 receptors in T-cells to inhibit the immune response, in blood vessels to constrict dilated blood vessels, and in smooth muscles of lungs and intestines to relax those muscles H1-antihistamines interfere with the agonist action of histamine at the H1 receptor and are administered to attenuate inflammatory process in order to treat conditions such as allergic rhinitis, allergic conjunctivitis, and urticaria. Reducing the activity of the NF-κB immune response transcription factor through the phospholipase C and the phosphatidylinositol (PIP2) signalling pathways also decreases antigen presentation and the expression of pro-inflammatory cytokines, cell adhesion molecules, and chemotactic factors. Furthermore, lowering calcium ion concentration leads to increased mast cell stability which reduces further histamine release. First-generation antihistamines readily cross the blood-brain barrier and cause sedation and other adverse central nervous system (CNS) effects (e.g. nervousness and insomnia). Second-generation antihistamines are more selective for H1-receptors of the peripheral nervous system (PNS) and do not cross the blood-brain barrier. Consequently, these newer drugs elicit fewer adverse drug reactions.

Proteins
Nuclear factor NF-kappa-B p105 subunit (NFKB1, P19838); Inositol 1,4,5-trisphosphate receptor type 1 (ITPR1, Q14643); Protein kinase C alpha type (PRKCA, P17252); Voltage-dependent P/Q-type calcium channel subunit alpha-1A (CACNA1A, O00555); Voltage-dependent L-type calcium channel subunit beta-1 (CACNB1, Q02641); Voltage-dependent calcium channel subunit alpha-2/delta-2 (CACNA2D2, Q9NY47); Histamine H1 receptor (HRH1, P35367); Phospholipase

Genes in the diagram
PRKCB, GNAQ, PLCB1

Compounds and other labels in the diagram
Antigen; Calcium; diacylglycerol; Epinastine; Histamine; Inhibition; Inositol 1,4,5-trisphosphate; Phosphatidylinositol 4,5-bisphosphate; Protein

References
PMID 22035879, PMID 7913608, PMID 2174351, PMID 29126136, PMID 11118617, PMID 10760467, PMID 9628581, PMID 7945203, PMID 7852357, PMID 7500840, PMID 11176968, PMID 10049321, PMID 8898206, PMID 1385409, PMID 1309651, PMID 7916667, PMID 9880589, PMID 10766861